# BRM-SIN3A complex

Organism: Homo sapiens

## Subunits
Actin-like protein 6A (ACTL6A, UniProt O96019). Involved in transcriptional activation and repression of select genes by chromatin remodeling (alteration of DNA-nucleosome topology). Required for maximal ATPase activity of SMARCA4/BRG1/BAF190A and for association of the SMARCA4/BRG1/BAF190A containing remodeling complex BAF with chromatin/nuclear matrix. Belongs to the neural progenitors-specific chromatin remodeling complex (npBAF complex) and is required for the proliferation of neural progenitors. During neural development a switch from a stem/progenitor to a post-mitotic chromatin remodeling mechanism occurs as neurons exit the cell cycle and become committed to their adult state. The transition from proliferating neural stem/progenitor cells to post-mitotic neurons requires a switch in subunit composition of the npBAF and nBAF complexes. As neural progenitors exit mitosis and differentiate into neurons, npBAF complexes which contain ACTL6A/BAF53A and PHF10/BAF45A, are exchanged for homologous alternative ACTL6B/BAF53B and DPF1/BAF45B or DPF3/BAF45C subunits in neuron-specific complexes (nBAF). The npBAF complex is essential for the self-renewal/proliferative capacity of the multipotent neural stem cells. The nBAF complex along with CREST plays a role regulating the activity of genes essential for dendrite growth (By similarity). Component of the NuA4 histone acetyltransferase (HAT) complex which is involved in transcriptional activation of select genes principally by acetylation of nucleosomal histones H4 and H2A. This modification may both alter nucleosome - DNA interactions and promote interaction of the modified histones with other proteins which positively regulate transcription. This complex may be required for the activation of transcriptional programs associated with oncogene and proto-oncogene mediated growth induction, tumor suppressor mediated growth arrest and replicative senescence, apoptosis, and DNA repair. NuA4 may also play a direct role in DNA repair when recruited to sites of DNA damage. Putative core component of the chromatin remodeling INO80 complex which is involved in transcriptional regulation, DNA replication and probably DNA repair.
AT-rich interactive domain-containing protein 1A (ARID1A, UniProt O14497). Involved in transcriptional activation and repression of select genes by chromatin remodeling (alteration of DNA-nucleosome topology). Binds DNA non-specifically. Belongs to the neural progenitors-specific chromatin remodeling complex (npBAF complex) and the neuron-specific chromatin remodeling complex (nBAF complex). During neural development a switch from a stem/progenitor to a post-mitotic chromatin remodeling mechanism occurs as neurons exit the cell cycle and become committed to their adult state. The transition from proliferating neural stem/progenitor cells to post-mitotic neurons requires a switch in subunit composition of the npBAF and nBAF complexes. As neural progenitors exit mitosis and differentiate into neurons, npBAF complexes which contain ACTL6A/BAF53A and PHF10/BAF45A, are exchanged for homologous alternative ACTL6B/BAF53B and DPF1/BAF45B or DPF3/BAF45C subunits in neuron-specific complexes (nBAF). The npBAF complex is essential for the self-renewal/proliferative capacity of the multipotent neural stem cells. The nBAF complex along with CREST plays a role regulating the activity of genes essential for dendrite growth (By similarity).
Histone deacetylase 1 (HDAC1, UniProt Q13547), EC 3.5.1.98. Responsible for the deacetylation of lysine residues on the N-terminal part of the core histones (H2A, H2B, H3 and H4). Histone deacetylation gives a tag for epigenetic repression and plays an important role in transcriptional regulation, cell cycle progression and developmental events. Histone deacetylases act via the formation of large multiprotein complexes. Deacetylates SP proteins, SP1 and SP3, and regulates their function. Component of the BRG1-RB1-HDAC1 complex, which negatively regulates the CREST-mediated transcription in resting neurons. Upon calcium stimulation, HDAC1 is released from the complex and CREBBP is recruited, which facilitates transcriptional activation. Deacetylates TSHZ3 and regulates its transcriptional repressor activity. Deacetylates 'Lys-310' in RELA and thereby inhibits the transcriptional activity of NF-kappa-B. Deacetylates NR1D2 and abrogates the effect of KAT5-mediated relieving of NR1D2 transcription repression activity. Component of a RCOR/GFI/KDM1A/HDAC complex that suppresses, via histone deacetylase (HDAC) recruitment, a number of genes implicated in multilineage blood cell development. Involved in CIART-mediated transcriptional repression of the circadian transcriptional activator: CLOCK-ARNTL/BMAL1 heterodimer. Required for the transcriptional repression of circadian target genes, such as PER1, mediated by the large PER complex or CRY1 through histone deacetylation.
Histone deacetylase 2 (HDAC2, UniProt Q92769), EC 3.5.1.98. Forms transcriptional repressor complexes by associating with MAD, SIN3, YY1 and N-COR. Interacts in the late S-phase of DNA-replication with DNMT1 in the other transcriptional repressor complex composed of DNMT1, DMAP1, PCNA, CAF1. Deacetylates TSHZ3 and regulates its transcriptional repressor activity
Protein arginine N-methyltransferase 5 (PRMT5, UniProt O14744), EC 2.1.1.-; 2.1.1.125. Arginine methyltransferase that can both catalyze the formation of omega-N monomethylarginine (MMA) and symmetrical dimethylarginine (sDMA), with a preference for the formation of MMA. Specifically mediates the symmetrical dimethylation of arginine residues in the small nuclear ribonucleoproteins Sm D1 (SNRPD1) and Sm D3 (SNRPD3); such methylation being required for the assembly and biogenesis of snRNP core particles. Methylates SUPT5H. Mono- and dimethylates arginine residues of myelin basic protein (MBP) in vitro. Plays a role in the assembly of snRNP core particles. May play a role in cytokine-activated transduction pathways. Negatively regulates cyclin E1 promoter activity and cellular proliferation. May regulate the SUPT5H transcriptional elongation properties. May be part of a pathway that is connected to a chloride current, possibly through cytoskeletal rearrangement. Methylates histone H2A and H4 'Arg-3' during germ cell development. Methylates histone H3 'Arg-8', which may repress transcription. Methylates the Piwi proteins (PIWIL1, PIWIL2 and PIWIL4), methylation of Piwi proteins being required for the interaction with Tudor domain-containing proteins and subsequent localization to the meiotic nuage. Methylates RPS10. Attenuates EGF signaling through the MAPK1/MAPK3 pathway acting at 2 levels. First, monomethylates EGFR; this enhances EGFR 'Tyr-1197' phosphorylation and PTPN6 recruitment, eventually leading to reduced SOS1 phosphorylation. Second, methylates RAF1 and probably BRAF, hence destabilizing these 2 signaling proteins and reducing their catalytic activity. Required for induction of E-selectin and VCAM-1, on the endothelial cells surface at sites of inflammation. Methylates HOXA9. Methylates and regulates SRGAP2 which is involved in cell migration and differentiation.
Histone-binding protein RBBP4 (RBBP4, UniProt Q09028). Core histone-binding subunit that may target chromatin assembly factors, chromatin remodeling factors and histone deacetylases to their histone substrates in a manner that is regulated by nucleosomal DNA. Component of several complexes which regulate chromatin metabolism. These include the chromatin assembly factor 1 (CAF-1) complex, which is required for chromatin assembly following DNA replication and DNA repair; the core histone deacetylase (HDAC) complex, which promotes histone deacetylation and consequent transcriptional repression; the nucleosome remodeling and histone deacetylase complex (the NuRD complex), which promotes transcriptional repression by histone deacetylation and nucleosome remodeling; the PRC2/EED-EZH2 complex, which promotes repression of homeotic genes during development; and the NURF (nucleosome remodeling factor) complex.
Paired amphipathic helix protein Sin3a (SIN3A, UniProt Q96ST3). Acts as a transcriptional repressor. Corepressor for REST. Interacts with MXI1 to repress MYC responsive genes and antagonize MYC oncogenic activities. Also interacts with MXD1-MAX heterodimers to repress transcription by tethering SIN3A to DNA. Acts cooperatively with OGT to repress transcription in parallel with histone deacetylation. Involved in he control of the circadian rhythms. Required for the transcriptional repression of circadian target genes, such as PER1, mediated by the large PER complex through histone deacetylation.
Probable global transcription activator SNF2L2 (SMARCA2, UniProt P51531), EC 3.6.4.-. Transcriptional coactivator cooperating with nuclear hormone receptors to potentiate transcriptional activation. Belongs to the neural progenitors-specific chromatin remodeling complex (npBAF complex) and the neuron-specific chromatin remodeling complex (nBAF complex). During neural development a switch from a stem/progenitor to a postmitotic chromatin remodeling mechanism occurs as neurons exit the cell cycle and become committed to their adult state. The transition from proliferating neural stem/progenitor cells to postmitotic neurons requires a switch in subunit composition of the npBAF and nBAF complexes. As neural progenitors exit mitosis and differentiate into neurons, npBAF complexes which contain ACTL6A/BAF53A and PHF10/BAF45A, are exchanged for homologous alternative ACTL6B/BAF53B and DPF1/BAF45B or DPF3/BAF45C subunits in neuron-specific complexes (nBAF). The npBAF complex is essential for the self-renewal/proliferative capacity of the multipotent neural stem cells. The nBAF complex along with CREST plays a role regulating the activity of genes essential for dendrite growth (By similarity).
SWI/SNF-related matrix-associated actin-dependent regulator of chromatin subfamily B member 1 (SMARCB1, UniProt Q12824). Core component of the BAF (hSWI/SNF) complex. This ATP-dependent chromatin-remodeling complex plays important roles in cell proliferation and differentiation, in cellular antiviral activities and inhibition of tumor formation. The BAF complex is able to create a stable, altered form of chromatin that constrains fewer negative supercoils than normal. This change in supercoiling would be due to the conversion of up to one-half of the nucleosomes on polynucleosomal arrays into asymmetric structures, termed altosomes, each composed of 2 histones octamers. Stimulates in vitro the remodeling activity of SMARCA4/BRG1/BAF190A. Involved in activation of CSF1 promoter. Belongs to the neural progenitors-specific chromatin remodeling complex (npBAF complex) and the neuron-specific chromatin remodeling complex (nBAF complex). During neural development a switch from a stem/progenitor to a post-mitotic chromatin remodeling mechanism occurs as neurons exit the cell cycle and become committed to their adult state. The transition from proliferating neural stem/progenitor cells to post-mitotic neurons requires a switch in subunit composition of the npBAF and nBAF complexes. As neural progenitors exit mitosis and differentiate into neurons, npBAF complexes which contain ACTL6A/BAF53A and PHF10/BAF45A, are exchanged for homologous alternative ACTL6B/BAF53B and DPF1/BAF45B or DPF3/BAF45C subunits in neuron-specific complexes (nBAF). The npBAF complex is essential for the self-renewal/proliferative capacity of the multipotent neural stem cells. The nBAF complex along with CREST plays a role regulating the activity of genes essential for dendrite growth (By similarity). Plays a key role in cell-cycle control and causes cell cycle arrest in G0/G1.
SWI/SNF complex subunit SMARCC1 (SMARCC1, UniProt Q92922). Involved in transcriptional activation and repression of select genes by chromatin remodeling (alteration of DNA-nucleosome topology). May stimulate the ATPase activity of the catalytic subunit of the complex. Belongs to the neural progenitors-specific chromatin remodeling complex (npBAF complex) and the neuron-specific chromatin remodeling complex (nBAF complex). During neural development a switch from a stem/progenitor to a post-mitotic chromatin remodeling mechanism occurs as neurons exit the cell cycle and become committed to their adult state. The transition from proliferating neural stem/progenitor cells to post-mitotic neurons requires a switch in subunit composition of the npBAF and nBAF complexes. As neural progenitors exit mitosis and differentiate into neurons, npBAF complexes which contain ACTL6A/BAF53A and PHF10/BAF45A, are exchanged for homologous alternative ACTL6B/BAF53B and DPF1/BAF45B or DPF3/BAF45C subunits in neuron-specific complexes (nBAF). The npBAF complex is essential for the self-renewal/proliferative capacity of the multipotent neural stem cells. The nBAF complex along with CREST plays a role regulating the activity of genes essential for dendrite growth (By similarity).
SWI/SNF complex subunit SMARCC2 (SMARCC2, UniProt Q8TAQ2). Involved in transcriptional activation and repression of select genes by chromatin remodeling (alteration of DNA-nucleosome topology). Can stimulate the ATPase activity of the catalytic subunit of these complexes. May be required for CoREST dependent repression of neuronal specific gene promoters in non-neuronal cells. Belongs to the neural progenitors-specific chromatin remodeling complex (npBAF complex) and the neuron-specific chromatin remodeling complex (nBAF complex). During neural development a switch from a stem/progenitor to a post-mitotic chromatin remodeling mechanism occurs as neurons exit the cell cycle and become committed to their adult state. The transition from proliferating neural stem/progenitor cells to post-mitotic neurons requires a switch in subunit composition of the npBAF and nBAF complexes. As neural progenitors exit mitosis and differentiate into neurons, npBAF complexes which contain ACTL6A/BAF53A and PHF10/BAF45A, are exchanged for homologous alternative ACTL6B/BAF53B and DPF1/BAF45B or DPF3/BAF45C subunits in neuron-specific complexes (nBAF). The npBAF complex is essential for the self-renewal/proliferative capacity of the multipotent neural stem cells. The nBAF complex along with CREST plays a role regulating the activity of genes essential for dendrite growth (By similarity).
SWI/SNF-related matrix-associated actin-dependent regulator of chromatin subfamily D member 1 (SMARCD1, UniProt Q96GM5). Involved in chromatin remodeling. Belongs to the neural progenitors-specific chromatin remodeling complex (npBAF complex) and the neuron-specific chromatin remodeling complex (nBAF complex). During neural development a switch from a stem/progenitor to a post-mitotic chromatin remodeling mechanism occurs as neurons exit the cell cycle and become committed to their adult state. The transition from proliferating neural stem/progenitor cells to post-mitotic neurons requires a switch in subunit composition of the npBAF and nBAF complexes. As neural progenitors exit mitosis and differentiate into neurons, npBAF complexes which contain ACTL6A/BAF53A and PHF10/BAF45A, are exchanged for homologous alternative ACTL6B/BAF53B and DPF1/BAF45B or DPF3/BAF45C subunits in neuron-specific complexes (nBAF). The npBAF complex is essential for the self-renewal/proliferative capacity of the multipotent neural stem cells. The nBAF complex along with CREST plays a role regulating the activity of genes essential for dendrite growth (By similarity). Has a strong influence on vitamin D-mediated transcriptional activity from an enhancer vitamin D receptor element (VDRE). May be a link between mammalian SWI-SNF-like chromatin remodeling complexes and the vitamin D receptor (VDR) heterodimer. Mediates critical interactions between nuclear receptors and the BRG1/SMARCA4 chromatin-remodeling complex for transactivation.
SWI/SNF-related matrix-associated actin-dependent regulator of chromatin subfamily D member 2 (SMARCD2, UniProt Q92925). Involved in transcriptional activation and repression of select genes by chromatin remodeling (alteration of DNA-nucleosome topology).
SWI/SNF-related matrix-associated actin-dependent regulator of chromatin subfamily D member 3 (SMARCD3, UniProt Q6STE5). Plays a role in ATP dependent nucleosome remodeling by SMARCA4 containing complexes. Stimulates nuclear receptor mediated transcription. Belongs to the neural progenitors-specific chromatin remodeling complex (npBAF complex) and the neuron-specific chromatin remodeling complex (nBAF complex). During neural development a switch from a stem/progenitor to a post-mitotic chromatin remodeling mechanism occurs as neurons exit the cell cycle and become committed to their adult state. The transition from proliferating neural stem/progenitor cells to post-mitotic neurons requires a switch in subunit composition of the npBAF and nBAF complexes. As neural progenitors exit mitosis and differentiate into neurons, npBAF complexes which contain ACTL6A/BAF53A and PHF10/BAF45A, are exchanged for homologous alternative ACTL6B/BAF53B and DPF1/BAF45B or DPF3/BAF45C subunits in neuron-specific complexes (nBAF). The npBAF complex is essential for the self-renewal/proliferative capacity of the multipotent neural stem cells. The nBAF complex along with CREST plays a role regulating the activity of genes essential for dendrite growth (By similarity).
SWI/SNF-related matrix-associated actin-dependent regulator of chromatin subfamily E member 1 (SMARCE1, UniProt Q969G3). Involved in transcriptional activation and repression of select genes by chromatin remodeling (alteration of DNA-nucleosome topology). Belongs to the neural progenitors-specific chromatin remodeling complex (npBAF complex) and the neuron-specific chromatin remodeling complex (nBAF complex). During neural development a switch from a stem/progenitor to a post-mitotic chromatin remodeling mechanism occurs as neurons exit the cell cycle and become committed to their adult state. The transition from proliferating neural stem/progenitor cells to post-mitotic neurons requires a switch in subunit composition of the npBAF and nBAF complexes. As neural progenitors exit mitosis and differentiate into neurons, npBAF complexes which contain ACTL6A/BAF53A and PHF10/BAF45A, are exchanged for homologous alternative ACTL6B/BAF53B and DPF1/BAF45B or DPF3/BAF45C subunits in neuron-specific complexes (nBAF). The npBAF complex is essential for the self-renewal/proliferative capacity of the multipotent neural stem cells. The nBAF complex along with CREST plays a role regulating the activity of genes essential for dendrite growth (By similarity). Required for the coactivation of estrogen responsive promoters by Swi/Snf complexes and the SRC/p160 family of histone acetyltransferases (HATs). Also specifically interacts with the CoREST corepressor resulting in repression of neuronal specific gene promoters in non-neuronal cells.